MNXR194888: reaction in the MetaNetX namespace

Reaction: Rab1b-GppNHp (MNXM1137247) + ATP (MNXM3) = O(4)-(5''-Adenylyl)-Rab1b-GppNHp (MNXM1137257) + diphosphate (MNXM11)
Not balanced or not checked.
EC numbers: 2.7.7.n1 (Transferred entry: 2.7.7.108)

The same reaction in each source database:
- SABIO-RK 15446: ATP + Rab1b-GppNHp = Diphosphate + O(4)-(5''-Adenylyl)-Rab1b-GppNHp
